# MAPK14+phosphate complex (Mitogen-activated protein kinase 14, MAPK14, UniProt Q16539)

Organism: Homo sapiens
Cofactors: Phosphate
EC: 2.7.11.24

## Function
Responds to activation by environmental stress, pro- inflammatory cytokines and lipopolysaccharide (LPS) by phosphorylating a number of transcription factors, such as ELK1 and ATF2 and several downstream kinases, such as MAPKAPK2 and MAPKAPK5. Plays a critical role in the production of some cytokines, for example IL-6. May play a role in stabilization of EPO mRNA during hypoxic stress. Isoform Mxi2 activation is stimulated by mitogens and oxidative stress and only poorly phosphorylates ELK1 and ATF2. Isoform Exip may play a role in the early onset of apoptosis

## Reactions it takes part in
THBS1+CD36+FYN complex + Mitogen-activated protein kinase 14 => Caspase-3 + MAPK14+phosphate complex
Mitogen-activated protein kinase 14 + Caspase-3 => MAPK14+phosphate complex
MAPK14+phosphate complex + Transcription factor AP-1 + Proto-oncogene c-Fos => FOS,JUN Complex